Pyrimidine biosynthesis

Organism: Homo sapiens
Source: Reactome R-HSA-500753; GO: pyrimidine nucleoside biosynthetic process (GO:0046134)

The pyrimidine orotate (orotic acid) is synthesized in a sequence of four reactions, deriving its atoms from glutamine, bicarbonate, and aspartate. A single multifunctional cytosolic enzyme catalyzes the first three of these reactions, while the last one is catalyzed by an enzyme associated with the inner mitochondrial membrane. In two further reactions, catalyzed by a bifunctional cytosolic enzyme, orotate reacts with 1-phosphoribosyl 5-pyrophosphate (PRPP) to yield orotidine 5'-monophosphate, which is decarboxylated to yield uridine 5'-monophosphate (UMP). While several individual reactions in this pathway are reversible, other irreversible reactions drive the pathway in the direction of UMP biosynthesis in the normal cell. All reactions are thus annotated here only in the forward direction.
This pathway has been most extensively analyzed at the genetic and biochemical level in hamster cell lines. All three enzymes have also been purified from human sources, however, and the key features of these reactions have been confirmed from studies of this human material (Jones 1980; Webster et al. 2001).
All other pyrimidines are synthesized from UMP. The reactions annotaed here, catalyzed by dCMP deaminase and dUTP diphosphatase yield dUMP, which in turn is converted to TMP by thymidylate synthase.
Evidence (PubMed): 6105839

Parent pathway: Nucleotide biosynthesis

Steps, following the curated links (steps without a link are placed after those that make their inputs):

1. CAD hexamer transforms L-Gln to CAP
Reaction: HCO3- + L-Gln + H2O + 2 ATP => CAP + L-Glu + 2 ADP + Pi + 2 H+
Takes place in: cytosol
Catalyst: CAD hexamer, carbamoyl-phosphate synthase (glutamine-hydrolyzing) activity (EC 6.3.5.5)
The synthesis of carbamoyl phosphate from glutamine, bicarbonate, and ATP is catalyzed by the carbamoyl-phosphate synthase (glutamine-hydrolyzing) activity of cytosolic trifunctional CAD (carbamoyl-phosphate synthetase 2, aspartate transcarbamylase, and dihydroorotase) protein (Ito and Uchino 1973; Iwahana et al. 1996). The purified human protein is active in several different oligomerization states, as is its Syrian hamster homologue. The most abundant form of the latter is a hexamer, and the active human protein is annotated as a hexamer by inference (Ito and Uchino 1973; Lee et al. 1985).
Where:
  HCO3- = hydrogencarbonate
  L-Gln = L-glutamine zwitterion
  CAP = carbamoyl phosphate(2-)
  L-Glu = L-glutamate(1-)
  CAD hexamer = complex of 6 CAD
Evidence (PubMed): 4684686, 8619816
Leads to: step 2

2. CAD hexamer transforms CAP to N-carb-L-Asp
Reaction: CAP + L-Asp => N-carb-L-Asp + Pi + H+
Takes place in: cytosol
Catalyst: CAD hexamer, aspartate carbamoyltransferase activity (EC 2.1.3.2)
The synthesis of N-carbamoyl L-aspartate from carbamoyl phosphate and L-aspartate is catalyzed by the aspartate carbamoyltansferase activity of cytosolic trifunctional CAD (carbamoyl-phosphate synthetase 2, aspartate transcarbamylase, and dihydroorotase) protein (Ito and Uchino 1973; Iwahana et al. 1996). The purified human protein is active in several different oligomerization states as is its Syrian hamster homologue. The most abundant form of the latter is a hexamer, and the active human protein is annotated as a hexamer by inference (Ito and Uchino 1973; Lee et al. 1985).
Where:
  L-Asp = L-aspartate(1-)
  N-carb-L-Asp = N-carbamoyl-L-aspartate(2-)
Evidence (PubMed): 2995985, 4684686, 8619816
Leads to: step 3

3. CAD hexamer dehydrates N-carb-L-Asp to (S)-DHO
Reaction: N-carb-L-Asp + H+ => H2O + (S)-DHO
Takes place in: cytosol
Catalyst: CAD hexamer, dihydroorotase activity (EC 3.5.2.3)
The synthesis of dihydroorotate from N-carbamoyl L-aspartate is catalyzed by the dihydroorotase activity of cytosolic trifunctional CAD (carbamoyl-phosphate synthetase 2, aspartate transcarbamylase, and dihydroorotase) protein. This activity has not been directly demonstrated in experimental studies of the purified human protein, but has been inferred from the behavior of the purified hamster protein and the high degree of sequence similarity between the cloned hamster and human genes (Iwahana et al. 1996). Also on the basis of this similarity, the active human protein is annotated as a hexamer (Lee et al. 1985).
Where:
  (S)-DHO = (S)-dihydroorotate
Evidence (PubMed): 8619816
Leads to: step 4

4. DHODH:FMN oxidises (S)-DHO to orotate
Reaction: CoQ [mitochondrial inner membrane] + (S)-DHO [cytosol] => ORO [cytosol] + QH2 [mitochondrial inner membrane]
Catalyst: DHODH:FMN [mitochondrial inner membrane], dihydroorotate dehydrogenase activity (EC 1.3.5.2)
Dihydroorotate dehydrogenase catalyzes the oxidation of dihydroorotate to orotate (orotic acid). The enzyme is located in the inner mitochondrial membrane oriented so that cytosolic dihydroorotate molecules have access to it, and orotate is released into the cytosol. The reducing equivalents generated by the reaction are transferred by ubiquinone (Coenzyme Q) to the electron transport chain within the inner mitochondrial membrane. There is no evidence for the involvement of NAD+ as an acceptor of reducing equivalents in this reaction in mammalian cells (Jones 1980). In contrast, the reaction catalyzed by the enzyme isolated from the anaerobic bacterium Clostridium oroticum requires NAD+ as a cofactor but also proceeds strongly in the direction of dihydroorotate synthesis consistent with the greater electronegativity of NAD+ (Lieberman and Kornberg 1953).
Early studies of purified rat liver enzyme by Forman and Kennedy suggested the presence of flavin mononucleotide and iron-sulfur complexes as cofactors. More recent work by Bader, Beuneu, and their colleagues with recombinant human protein expressed in insect cells has confirmed the presence of flavin mononucleotide, at a stoichiometry of one molecule per molecule of apoenzyme but suggests that iron-sulfur complexes, if indeed they are involved in the oxidation and electron transport process, are not an integral part of the dihydroorotate dehydrogenase holoenzyme.
Where:
  CoQ = coenzyme Q10
  ORO = orotate
  QH2 = ubiquinol
  DHODH:FMN = complex of DHODH, FMN
Evidence (PubMed): 9693067, 10889450, 165196, 6105839, 13115431
Leads to: step 5

5. UMPS dimer transfers phosphoribosyl group to ORO to form OMP
Reaction: ORO + PRPP => OMP + PPi
Takes place in: cytosol
Catalyst: UMPS dimer, orotate phosphoribosyltransferase activity (EC 2.4.2.10)
The synthesis of orotidine 5'-monophosphate (OMP) from orotate and 5-phospho-alpha-D-ribose 1-diphosphate (PRPP) is catalyzed by the orotate phosphoribosyltransferase activity of the bifunctional "uridine monophosphate synthetase (orotate phosphoribosyl transferase and orotidine 5'-decarboxylase)" protein. The reaction itself is freely reversible, but is pulled in the forward direction in vivo by the irreversible hydrolysis of pyrophosphate. While purified human protein has not been characterized in detail, the close similarity of the human gene to that encoding the well-studied hamster protein, and the demonstration that mutations in the human gene are associated with failure to convert orotate to UMP in vivo, provide convincing evidence that the human uridine monophosphate synthetase protein indeed catalyzes these two reactions (McClard et al. 1980; Suchi et al. 1997). The active form of the human protein is a dimer (Yablonski et al. 1996; Wittmann et al. 2008).
Where:
  PRPP = 5-O-phosphonato-alpha-D-ribofuranosyl diphosphate(5-)
  OMP = orotidine 5'-phosphate(3-)
  UMPS dimer = complex of 2 UMPS
Evidence (PubMed): 18184586, 9042911, 8631878, 6893554
Follows, from another pathway: PRPS1 dimer pyrophosphorylates R5P using dATP (in PRPP biosynthesis); PRPS dimers pyrophosphorylate R5P using ATP (in PRPP biosynthesis)
Leads to: step 6
Leads on, in another pathway, to: PPA1 hydrolyzes pyrophosphate to orthophosphate (in Pyrophosphate hydrolysis)

6. UMPS dimer decarboxylates OMP to UMP
Reaction: OMP + H+ => UMP + CO2
Takes place in: cytosol
Catalyst: UMPS dimer, orotidine-5'-phosphate decarboxylase activity (EC 4.1.1.23)
The decarboxylation of orotidine 5'-monophosphate (OMP) to form uridine 5'-monophosphate (UMP) is catalyzed by the orotidine 5'-phosphate decarboxylase activity of the bifunctional "uridine monophosphate synthetase (orotate phosphoribosyl transferase and orotidine 5'-decarboxylase)" protein. While purified human protein has not been characterized in detail, the close similarity of the human gene to that encoding the well-studied hamster protein, and the demonstration that mutations in the human gene are associated with failure to convert orotate to UMP in vivo, provide convincing evidence that the human uridine monophosphate synthetase protein indeed catalyzes these two reactions (McClard et al. 1980; Suchi et al. 1997). The active form of the human protein is a dimer (Yablonski et al. 1996; Wittmann et al. 2008).
Where:
  UMP = uridine 5'-monophosphate(2-)
Evidence (PubMed): 18184586, 9042911, 8631878, 6893554
Leads on, in another pathway, to: CMP + ATP => CDP + ADP (in Interconversion of nucleotide di- and triphosphates)

7. DHODH:FMN binds DHODH inhibitors
Reaction: DHODH:FMN [mitochondrial inner membrane] + DHODH inhibitors [cytosol] => DHODH:FMN:DHODH inhibitors [mitochondrial inner membrane]
Dihydroorotate dehydrogenase (DHODH) is the fourth, and rate-limiting enzyme in the de novo pyrimidine nucleosides biosynthetic pathway. DHODH's expression is selectively upregulated in proliferating and activated lymphocytes, making it a target susceptible to pharmacological inhibition in activated immune cells. Inhibition of DHODH causes a reduction in the available pyrimidine pool, which leads to metabolic stress and apoptosis in highly activated cells. DHODH inhibitors are used clinically to treat autoimmune diseases such as rheumatoid arthritis (Davis et al. 1996, Breedveld & Dayer 2000) and multiple sclerosis (Palmer 2010).
Novel potent inhibitors of human DHODH (S312, S416, vidofludimus and brequinar), as well as the existing drugs leflunomide and teriflunomide, all possess dual action of antiviral and immuno-regulation against various RNA viruses, including influenza A virus, Zika virus, Ebola virus, and particularly against SARS-CoV-2. These drugs may have clinical potentials to cure SARS-CoV-2 or other RNA viruses (Xiong et al. 2020, Coelho & Oliveira 2020, Hu et al. 2020, Maghzi et al. 2020). Brequinar has entered Phase 1/2 clinical evaluation in COVID-19 patients (NCT04425252).
Where:
  DHODH inhibitors = any of leflunomide, teriflunomide, S312, S416, brequinar, vidofludimus
  leflunomide = leflunomide [Guide to Pharmacology:6825]
  teriflunomide = teriflunomide [Guide to Pharmacology:6844]
  S312 = S312 [Guide to Pharmacology:11163]
  S416 = S416 [Guide to Pharmacology:11164]
  brequinar = brequinar [Guide to Pharmacology:7406]
  vidofludimus = vidofludimus [Guide to Pharmacology:9860]
  DHODH:FMN:DHODH inhibitors = complex of DHODH:FMN, DHODH inhibitors
Evidence (PubMed): 11053058, 32494856, 21157651, 32735689, 32696396, 8573583, 32754890

Genes (3): CAD, DHODH, UMPS